Pathway figure: Simplified glucose metabolism with multienzyme complexes
Paper: A Mathematical Model for Enzyme Clustering in Glucose Metabolism. Miji Jeon, et al. Sci Rep. 2018;8:2696. PMC5807315, F1

Caption: Simplified glucose metabolism with multienzyme complexes. Seven metabolic intermediates are involved in the pathway: S1 represents glucose, S2 is fructose-6-phosphate, S3 is fructose-1,6-bisphosphate, S4 is 3-phosphoglycerate, S5 is phosphoenolpyruvate, S6 is pyruvate, and S7 is oxaloacetate. Four rate-limiting enzymes are E1 (phosphofructokinase 1, PFK), E2 (fructose-1,6-bisphosphatase, FBPase), E3 (pyruvate kinase M2 dimer, PKM2), and E4 (phosphoenolpyruvate carboxykinase 1, PEPCK1). Pyruvate kinase M2 catalyzes conversion from S5 to S6 when it becomes a tetramer (). On the other hand, phosphofructokinase 1 is inactivated after post-translational glycosylation (E1gly). PFK forms three differently sized clusters: ES, EM, and EL represent small-, medium- and large-sized clusters, where EM and EL are multienzyme complexes. To measure the direction of glucose flux, we denote three metabolic products as P1, P2, and P3, which represent metabolic outcomes of the pentose phosphate pathway, serine biosynthesis and the downstream of glycolysis. All the used parameters are summarized in Tables and .
